Source: MetaCyc pathway diagram

Processes:
1. NAD+ + ATP => NADP+ + ADP + H+
   catalysed by: NAD kinase (inhibited by EDTA, trifluoperazine); YEL041W (needs or is activated by Mn2+, Ca2+, Co2+, Mg2+) (inhibited by Li+, Zn2+, mercuric chloride, Na+, Cu2+, Fe2+); NAD kinase; YPL188W; NADH kinase / NAD kinase; NadK (needs or is activated by Mg2+) (inhibited by NADH, NADPH); YJR049C (needs or is activated by Mn2+, Mg2+, Zn2+) (inhibited by mercuric chloride, p-chloromercuribenzoate, NADPH)
2. D-threo-isocitrate + NADP+ <=> 2-oxoglutarate + CO2 + NADPH
   catalysed by: Idh (needs or is activated by NADPH) (inhibited by oxaloacetate); NADP+-dependent isocitrate dehydrogenase; IDP; Icd (needs or is activated by Mn2+) (inhibited by 3-oxalomalate, phosphoenolpyruvate, phenylglyoxal, glyoxylate, oxaloacetate); Icd; NADP-dependent isocitrate dehydrogenase (inhibited by 2-oxoglutarate); Rv3339c; mitochondrial NADP(+)-dependent isocitrate dehydrogenase
3. H2O + NAD+ + an aldehyde => NADH + 2 H+ + a carboxylate
   catalysed by: fatty aldehyde dehydrogenase [peroxisomal membrane]; AlkH; ALDHI; Ald; aldehyde dehydrogenase; 4-trimethylaminobutyraldehyde dehydrogenase; aldehyde dehydrogenase, mitochondrial [mitochondrial matrix] (needs or is activated by K+ [mitochondrial matrix]); potassium-activated aldehyde dehydrogenase, mitochondrial [mitochondrial matrix] (needs or is activated by K+ [mitochondrial matrix])
4. NADP+ + D-glucopyranose 6-phosphate => 6-phospho D-glucono-1,5-lactone + NADPH + H+
   catalysed by: glucose-6-phosphate dehydrogenase; Zwf (inhibited by ATP [outer membrane-bounded periplasmic space], D-ribulose 5-phosphate [outer membrane-bounded periplasmic space]); Zwf (inhibited by 1-fluoro-2,4-dinitrobenzene, PLP); Zwf (inhibited by NADPH); G6PD
5. NADH + ATP => H+ + ADP + NADPH
   catalysed by: YJR049C (needs or is activated by Mg2+, Mn2+, Zn2+) (inhibited by mercuric chloride, p-chloromercuribenzoate, NADPH); YEL041W (needs or is activated by Mn2+, Ca2+, Mg2+, Co2+) (inhibited by Zn2+, Li+, mercuric chloride, Cu2+, Na+, Fe2+); NADH kinase / NAD kinase; YPL188W; NADH kinase (inhibited by p-chloromercuribenzoate)
6. H2O + an aldehyde + NADP+ => a carboxylate + NADPH + 2 H+
   catalysed by: potassium-activated aldehyde dehydrogenase, mitochondrial [mitochondrial matrix]; magnesium-activated aldehyde dehydrogenase, cytosolic (needs or is activated by Mg2+); aldehyde dehydrogenase, mitochondrial [mitochondrial matrix]
7. acetaldehyde + H2O + NADP+ => acetate + NADPH + 2 H+
   catalysed by: AldB; magnesium-activated aldehyde dehydrogenase, cytosolic
8. NADH + UQ + H+ => NAD+ + UQH2
   catalysed by: Ndh [plasma membrane]; YMR145C [mitochondrial inner membrane]; NADH:ubiquinone oxidoreductase (internal) (inhibited by flavone [mitochondrial inner membrane], AMP [mitochondrial inner membrane]); YDL085W [mitochondrial inner membrane]

This is the pathway superpathway of NAD/NADP - NADH/NADPH interconversion (yeast)

Identifier: PWY-7245
